Sco-GEM: Novobiocin biosynthesis
Organism: Streptomyces coelicolor A3(2)
2 reactions and 1 gene.
The model file names no subsystems; reactions are grouped by the subsystem or pathway that their identifiers have in BiGG, VMH, KEGG or MetaCyc, so a group may be only a fragment of its pathway.

1. 3-dimethylallyl-4-hydroxyphenylpyruvate oxygenase (3DM4HXPPO)
   3-dimethylallyl-4-hydroxyphenylpyruvate + O2 => 3-dimethylallyl-4-hydroxymandelate + CO2  (cytoplasm)
   Genes: G_SCO4787
   MetaNetX MNXR110510

2. 3-dimethylallyl-4-hydroxymandelate oxygenase (3DMA4HMO)
   3-dimethylallyl-4-hydroxymandelate + O2 => 3-dimethylallyl-4-hydroxybenzoate + CO2 + H2O  (cytoplasm)
   Genes: G_SCO4787
   MetaNetX MNXR110511